RPL11 (ribosomal protein L11)
Signalling relations curated in SPIKE. Organism: Homo sapiens.

- Member of: Ribosomal proteins (family); 60S ribosomal complex (complex)
- Upstream: MIR10A activates (+) RPL11 by transcription regulation. A rare case in which microRNA promotes and not inhibits the transcription of a gene. [Lempiainen 2009, PMID 19796927]
- Downstream: RPL11 inhibits (-) the regulation of MYC by TRRAP, acting on TRRAP [Dai 2010, PMID 20194507]
- Downstream: RPL11 inhibits (-) MYC by physical interaction [De 2010, PMID 21118123]
- Downstream: RPL11 inhibits (-) MDM2 by physical interaction [Lempiainen 2009, PMID 19796927]
- Interacts with: TBK1 (IP) [PMID 14743216]; MDM2 (IP) [PMID 17110929]; NFKB2 (IP) [PMID 14743216]; SENP8 [PMID 18274552]; MYC (IP) [PMID 17599065]; PML (IP) [PMID 16189514]; NEDD8 [PMID 18274552]; IKBKG (IP) [PMID 14743216]; MAP3K14 (IP) [PMID 14743216]; PA2G4 (Y2H) [PMID 17145710]; BLMH (IP) [PMID 16189514]